Organism: Homo sapiens

Complexes listed under this subunit:
1. [this subunit] x4 [PDB; PDB:3l3t]
2. SPINT2, [this subunit] [PDB; PDB:4u32]
3. [this subunit], APLP2 x2 [PDB; PDB:5jbt]
4. AMBP x4, [this subunit] x4 [PDB; PDB:4u30]
5. TFPI x4, [this subunit] x4 [PDB; PDB:6bx8]

Subunit: PRSS3